Reaction: geranoyl-CoA:carbon-dioxide ligase (ADP-forming)
KEGG reaction R03494

## Equation
ATP + Geranoyl-CoA + HCO3- <=> ADP + Orthophosphate + 3-(4-Methylpent-3-en-1-yl)pent-2-enedioyl-CoA

## Compounds
* ATP (C00002, C10H16N5O13P3)
* ADP (C00008, C10H15N5O10P2)
* Orthophosphate (C00009, H3PO4)
* HCO3- (C00288, HCO3)
* 3-(4-Methylpent-3-en-1-yl)pent-2-enedioyl-CoA (C01291, C32H50N7O19P3S)
* Geranoyl-CoA (C01920, C31H50N7O17P3S)

## Substrate-product pairs
* ATP / ADP (RC00002)
* HCO3- / 3-(4-Methylpent-3-en-1-yl)pent-2-enedioyl-CoA (RC00367)
* 3-(4-Methylpent-3-en-1-yl)pent-2-enedioyl-CoA / Geranoyl-CoA (RC00942)

## Pathways
* Pinene, camphor and geraniol degradation (map00907)
* Microbial metabolism in diverse environments (map01120)

## Enzymes
* geranoyl-CoA carboxylase (EC 6.4.1.5)

## Orthologs
* geranyl-CoA carboxylase alpha subunit (atuF, K13777)
* geranyl-CoA carboxylase beta subunit (atuC, K13778)

## Cross-references
* RHEA: 17704

## References
* Forster-Fromme K et al. Identification of genes and proteins necessary for catabolism of acyclic terpenes and leucine/isovalerate in Pseudomonas aeruginosa. Appl Environ Microbiol 72:4819-28 (2006) PMID:16820476
* Hoschle B et al. Methylcrotonyl-CoA and geranyl-CoA carboxylases are involved in leucine/isovalerate utilization (Liu) and acyclic terpene utilization (Atu), and are encoded by liuB/liuD and atuC/atuF, in Pseudomonas aeruginosa. Microbiology 151:3649-56 (2005) PMID:16272386
